Methanogenesis degradation pathway (EAWAG Biocatalysis/Biodegradation Database)

Methanogenesis Pathway Map
This pathway is contributed by Dr.Larry Wackett and completed by Jian Ma, University of Minnesota.
Methane is generated biologically by methanogenic bacteria, a major division of the Archaea kingdom, largely from acetate dissimilation and carbon dioxide reduction. The latter pathway, as shown below, contains novel coenzymes and biochemical reactions not previously observed in other organisms. Methanogenesis is part of the C1 Metabolic Cycle.
Organisms known to start this pathway: Methanobacterium thermoautotrophicum.

Reactions in order from the starting compound:
1. Carbon Dioxide (O=C=O) + Methanofuran + 2H+ + 2e- => Formylmethanofuran ([O-]C(=O)CCC(C(CCC(=O)N[C@H](CCC(=O)N[C@H](CCC(=O)NCCc1ccc(OCc2coc(CNC=O)c2)cc1)C([O-])=O)C([O-])=O)C([O-])=O)C([O-])=O) + H2O; catalysed by formylmethanofuran dehydrogenase (EC 1.2.99.5); reference: Bertram PA, Thauer RK. Eur J Biochem (1994) 226(3): 811-8.
2. Formylmethanofuran ([O-]C(=O)CCC(C(CCC(=O)N[C@H](CCC(=O)N[C@H](CCC(=O)NCCc1ccc(OCc2coc(CNC=O)c2)cc1)C([O-])=O)C([O-])=O)C([O-])=O)C([O-])=O) + H4MPT => N5-Formyl-5,6,7,8-tetrahydromethanopterin (CC(Nc1ccc(CC(O)C(O)C(O)CO[C@H]2O[C@H](COP([O-])(=O)OC(CCC([O-])=O)C([O-])=O)[C@@H](O)[C@H]2O)cc1)C1C(C)Nc2nc(N)[nH]c(=O)c2N1C=O) + Methanofuran; catalysed by formylmethanofuran--tetrahydromethanopterin N-formyltransferase (EC 2.3.1.101); reference: Donnelly MI, Wolfe RS. J Biol Chem (1986) 261(35): 16653-9.
3. N5-Formyl-5,6,7,8-tetrahydromethanopterin (CC(Nc1ccc(CC(O)C(O)C(O)CO[C@H]2O[C@H](COP([O-])(=O)OC(CCC([O-])=O)C([O-])=O)[C@@H](O)[C@H]2O)cc1)C1C(C)Nc2nc(N)[nH]c(=O)c2N1C=O) => N5,N10-Methenyltetrahydromethanopterin (CC1C2C(C)Nc3nc(N)[nH]c(=O)c3N2C=[N+]1c1ccc(CC(O)C(O)C(O)CO[C@H]2O[C@H](COP([O-])(=O)OC(CCC([O-])=O)C([O-])=O)[C@@H](O)[C@H]2O)cc1) + H2O; catalysed by methenyltetrahydromethanopterin cyclohydrolase (EC 3.5.4.27); reference: Vaupel M, Dietz H, Linder D, Thauer RK. Eur J Biochem (1996) 236(1): 294-300.
4. N5,N10-Methenyltetrahydromethanopterin (CC1C2C(C)Nc3nc(N)[nH]c(=O)c3N2C=[N+]1c1ccc(CC(O)C(O)C(O)CO[C@H]2O[C@H](COP([O-])(=O)OC(CCC([O-])=O)C([O-])=O)[C@@H](O)[C@H]2O)cc1) + F420H2 => N5,N10-Methylenetetrahydromethanopterin (CC1C2C(C)Nc3nc(N)[nH]c(=O)c3N2CN1c1ccc(CC(O)C(O)C(O)CO[C@H]2O[C@H](COP([O-])(=O)OC(CCC([O-])=O)C([O-])=O)[C@@H](O)[C@H]2O)cc1) + F420; catalysed by F420-dependent methylenetetrahydromethanopterin dehydrogenase (EC 1.5.99.9); reference: te Brommelstroet BW, Hensgens CM, Keltjens JT, van der Drift C, Vogels GD. Biochim Biophys Acta (1991) 1073(1): 77-84.
5. N5,N10-Methenyltetrahydromethanopterin (CC1C2C(C)Nc3nc(N)[nH]c(=O)c3N2C=[N+]1c1ccc(CC(O)C(O)C(O)CO[C@H]2O[C@H](COP([O-])(=O)OC(CCC([O-])=O)C([O-])=O)[C@@H](O)[C@H]2O)cc1) + H2 => N5,N10-Methylenetetrahydromethanopterin (CC1C2C(C)Nc3nc(N)[nH]c(=O)c3N2CN1c1ccc(CC(O)C(O)C(O)CO[C@H]2O[C@H](COP([O-])(=O)OC(CCC([O-])=O)C([O-])=O)[C@@H](O)[C@H]2O)cc1); catalysed by H(2)-dependent methylenetetrahydromethanopterin dehydrogenase (EC 1.5.99.-); reference: Hartmann GC, Klein AR, Linder M, Thauer RK. Arch Microbiol (1996) 165(3): 187-93.
6. N5,N10-Methylenetetrahydromethanopterin (CC1C2C(C)Nc3nc(N)[nH]c(=O)c3N2CN1c1ccc(CC(O)C(O)C(O)CO[C@H]2O[C@H](COP([O-])(=O)OC(CCC([O-])=O)C([O-])=O)[C@@H](O)[C@H]2O)cc1) + F420H2 => 5-Methyl-5,6,7,8-tetrahydromethanopterin (CC(Nc1ccc(CC(O)C(O)C(O)CO[C@H]2O[C@H](COP([O-])(=O)OC(CCC([O-])=O)C([O-])=O)[C@@H](O)[C@H]2O)cc1)C1C(C)Nc2nc(N)[nH]c(=O)c2N1C) + F420; catalysed by methylenetetrahydromethanopterin reductase (EC 1.5.99.11); reference: Ma K, Thauer RK. Eur J Biochem (1990) 191(1): 187-93.
7. 5-Methyl-5,6,7,8-tetrahydromethanopterin (CC(Nc1ccc(CC(O)C(O)C(O)CO[C@H]2O[C@H](COP([O-])(=O)OC(CCC([O-])=O)C([O-])=O)[C@@H](O)[C@H]2O)cc1)C1C(C)Nc2nc(N)[nH]c(=O)c2N1C) + coenzymeM => Methyl-coenzyme M (CSCCS([O-])(=O)=O) + H4MPT; catalysed by tetrahydromethanopterin S-methyltransferase (EC 2.1.1.86); reference: Harms U, Weiss DS, Gartner P, Linder D, Thauer RK. Eur J Biochem (1995) 228(3): 640-8.
8. Methyl-coenzyme M (CSCCS([O-])(=O)=O) + HTP => Methane (C) + CoM-S-S-HTP; catalysed by methyl-coenzyme-M reductase (EC 2.8.4.1); reference: Ermler U, Grabarse W, Shima S, Goubeaud M, Thauer RK. Science (1997) 278(5342): 1457-62.

Text map:
                                                    from the
                        Carbon Dioxide <------ C1 Metabolic Cycle
                       Methanobacterium
                     thermoautotrophicum
                              |
                              |
                              | formylmethanofuran
                              | dehydrogenase
                              |
                              |
                              v
                      Formylmethanofuran
                              |
                              |
                              | formylmethanofuran
                              | formyltransferase
                              |
                              |
                              v
            N5-Formyl-5,6,7,8-tetrahydromethanopterin
                              |
                              |
                              | methenyl-H4MPT
                              | cyclohydrolase
                              |
                              |
                              v
            N5,N10-methenyltetrahydromethanopterin
                        /            \
                       /              \
                      /                \
                     |                  | F420 independent
     methylene-H4MPT |                  | methylene-H4MPT
       dehydrogenase |                  | dehydrogenase
                      \                /
                       \              /
                        v            v
            N5,N10-methylenetetrahydromethanopterin
                              |
                              |
                              | methylene-H4MPT
                              | reductase
                              |
                              |
                              v
            5-Methyl-5,6,7,8-tetrahydromethanopterin
                              |
                              |
                              | methyl-H4MPT
                              | methyltransferase
                              |
                              |
                              v
                       Methyl-coenzyme M
                              |
                              |
                              | methyl-coenzyme M
                              | Methylreductase
                              |
                              |
                              v
                           Methane
                              |
                              |
                              |
                              |
                              |
                              |
                              v
                            to the
                      C1 Metabolic Cycle